POU2AF1 (POU class 2 homeobox associating factor 1)
Homo sapiens, PhosphoSitePlus regulatory sites

Protein type: Oncoprotein; Transcription, coactivator/corepressor
UniProt: Q16633

Modified sites with a known effect (1):
- S184 phosphorylation: FPWPQPLsTLPTSTL | domain PD-C2-AF1 | process: transcription, induced | PMID 9211847
